Ortholog: brachyury protein
KEGG ortholog K10172
Symbol: BRA, T

[Diseases]
Sacral agenesis with vertebral anomalies (H02324)
Neural tube defects (H02563)

[Functional classification]
KEGG Orthology (KO) > Brite Hierarchies > Protein families: genetic information processing > Transcription factors
Transcription factors > Eukaryotic type > Other transcription factors > T-box

[Genes in model organisms]
Homo sapiens (human): TBXT
Mus musculus (house mouse): T
Drosophila melanogaster (fruit fly): byn
Rattus norvegicus (rat): Tbxt
Danio rerio (zebrafish): tbxtb, tbxta

[References]
Huang B et al. The embryonic transcription factor Brachyury blocks cell cycle progression and mediates tumor resistance to conventional antitumor therapies. Cell Death Dis 4:e682 (2013) doi:10.1038/cddis.2013.208
